EC 1.6.5.4: monodehydroascorbate reductase (NADH) (BRENDA) (part 2 of 4)

Metals and ions:
- Zn2+ (coordinated by residues His122, His124, and His141); Nicotiana langsdorffii x Nicotiana sanderae [Carter 2004]

Activators (+):
- presence of 0.5 or 2 mM glutathione does neither inhibit nor activate the enzyme; Pisum sativum [Begara-Morales 2015]
- 1,10-phenanthroline (1 mM, stimulates); Neurospora crassa [Schulze 1972]
- diphosphate (1 mM, stimulates); Neurospora crassa [Schulze 1972]
- glutathione (in the absene of glutathione, only negligible activity is found); Ipomoea batatas [Huang 2013]
- NADH (NADH is the preferred electron donor); Physcomitrium patens [Drew 2007]
- NADPH (NADH is the preferred electron donor); Physcomitrium patens [Drew 2007]
- thioredoxin (the extractable leaf NADPH-dependent MDHAR activity is strongly activated by thioredoxin TRX y2. Activity of recombinant plastid isoform MDHAR6 is more than 2fold increased by reduced TRX y, and not by other plastidial thioredoxins); Arabidopsis thaliana [Vanacker 2018]

Inhibitors (-):
- not inhibited by 5 mM N-ethylmaleimide; Spinacia oleracea [Sano 2005]
- presence of 0.5 or 2 mM glutathione does neither inhibit nor activate the enzyme; Pisum sativum [Begara-Morales 2015]
- 1,10-phenanthroline (10 mM, 16% inhibition); Pleurotus ostreatus [Yu 1999]
- 1-(2-thenoyl)-3,3,3-trifluoracetone (0.3 mM, about 10% inhibition); Neurospora crassa [Schulze 1972]
- 2,2'-dipyridyl (1 mM, about 10% inhibition); Neurospora crassa [Schulze 1972]
- 2,2'-dipyridyl (10 mM, 21% inhibition); Pleurotus ostreatus [Yu 1999]
- 2,4,6-Trinitrobenzenesulfonic acid (1 mM, 54% inhibition); Pleurotus ostreatus [Yu 1999]
- 2-[[2-hydroxy-1,1-bis(hydroxymethyl)ethyl]-amino]ethanesulfonic acid; Solanum tuberosum [Borraccino 1986]
- 2-Iodoacetamide; Neurospora crassa [Schulze 1972]
- 2-Iodoacetamide (25 mM, 21% inhibition); Cucumis sativus [Hossain 1985]
- 5,5'-dithiobis(2-nitrobenzoic acid); Cucumis sativus [Hossain 1985]
- 5,5'-dithiobis(2-nitrobenzoic acid) (1 mM, 23% inhibition); Pleurotus ostreatus [Yu 1999]
- 8-hydroxyquinoline (10 mM, 15% inhibition); Pleurotus ostreatus [Yu 1999]
- beta-chloromercuribenzoate (PpMDHAR1 is almost completely inactivated after a 20 min preincubation with 0.25 mM beta-chloromercuribenzoate. At 0.05 mM the enzyme retains 11% of the initial activity.); Physcomitrium patens [Drew 2007]
- chloromercuribenzoate (at 0.05 mM PpMDHAR3 retains 80% of the initial activity; PpMDHAR2 is almost completely inactivated after a 20 min preincubation with 0.25 mM chloromercuribenzoate. At 0.05 mM the enzyme retains 14% of the initial activity. The C69A mutant is more resistant to the inhibitory effects of chloromercuribenzoate than the wild type PpMDHAR2 protein); Physcomitrium patens [Drew 2007]
- citrate (1 mM, about 10% inhibition); Neurospora crassa [Schulze 1972]
- Cu2+ (0.5 mM, complete inhibition); Pleurotus ostreatus [Yu 1999]
- diacetyl (1 mM, 55% inhibition); Pleurotus ostreatus [Yu 1999]
- dicoumarol; Cucumis sativus, Spinacia oleracea [Sano 1995, Sano 2005]
- diethyl dicarbonate (0.1 mM, 62% inhibition); Pleurotus ostreatus [Yu 1999]
- EDTA (10 mM, 11% inhibition); Pleurotus ostreatus [Yu 1999]
- GSH; Rattus norvegicus [Villalba 1993]
- Hg2+ (0.5 mM, complete inhibition); Pleurotus ostreatus [Yu 1999]
- Imidazole buffer; Solanum tuberosum [Borraccino 1986]
- Insulin (inhibition of the enzyme in plasma membrane); Rattus norvegicus [Goldenberg 1980]
- iodoacetamide; Rattus norvegicus [Villalba 1993]
- iodoacetamide (5 mM, 32% inhibition); Pleurotus ostreatus [Yu 1999]
- iodoacetate; Rattus norvegicus [Villalba 1993]
- iodoacetate (5 mM, 58% inhibition); Spinacia oleracea [Sano 2005]
- lectin (ConA, WGA and LFA); Rattus norvegicus [Navas 1988]
- Mersalyl; Solanum tuberosum [Borraccino 1986]
- Mersalyl (partially reversed by thiol-containing reagents, pyridine mucleotides protect, when added prior to the inhibitor); Solanum tuberosum [Borraccino 1989]
- NaN3 (16 mM, 16% inhibition); Pleurotus ostreatus [Yu 1999]
- NEM; Neurospora crassa, Solanum tuberosum, Rattus norvegicus [Schulze 1972, Borraccino 1989, Borraccino 1986, Villalba 1993]
- NEM (1 mM, 82% inhibition); Pleurotus ostreatus [Yu 1999]
- NEM (25 mM, 34% inhibition); Cucumis sativus [Hossain 1985]
- p-chloromercuribenzoate (0.1 mM, 90% inhibition); Spinacia oleracea [Sano 2005]
- p-chloromercuribenzoate (0.1 mM, complete inhibition); Pleurotus ostreatus [Yu 1999]
- PCMB; Neurospora crassa, Solanum tuberosum, Cucumis sativus [Schulze 1972, Borraccino 1986, Sano 1995]
- PCMB (0.05 mM, 82% inhibition); Cucumis sativus [Hossain 1985]
- peroxynitrite (exclusively nitrates residues Tyr213, Try292, and Tyr345. Tyr345 is found at 3.3 A of His313, which is involved in the NADP-binding site. Nitration of residue Tyr345 is responsible for inhibition); Pisum sativum [Begara-Morales 2015]
- phenyl mercuric acetate (0.1 mM, 85% inhibition); Pleurotus ostreatus [Yu 1999]
- Phenylglyoxal (100 mM, 46% inhibition); Pleurotus ostreatus [Yu 1999]
- phosphate; Solanum tuberosum [Borraccino 1986]
- pyridoxal 5'-phosphate (1 mM, 46% inhibition); Pleurotus ostreatus [Yu 1999]
- S-nitrosoglutathione (0.5 and 2 mM, 58% and 65% inhibition, respectively); Pisum sativum [Begara-Morales 2015]
- sodium diethyldithiocarbaminate (1 mM, about 10% inhibition); Neurospora crassa [Schulze 1972]
- Thenoyltrifluoroacetone (0.15 mM, complete inhibition); Rattus norvegicus [Nishino 1986]
- thiol-modifiying reagents (inhibition at the step of FAD reduction by NADH producing a charge-transfer complex); Cucumis sativus [Sano 2004]
- Trinitromethane (10 mM, 11% inhibition); Pleurotus ostreatus [Yu 1999]
- Tris; Solanum tuberosum [Borraccino 1986]

Ki:
- 0.095 mM for dicoumarol; Spinacia oleracea [Sano 2005]

KM:
- kinetics; Cucumis sativus [Sano 2004]
- 0.0006 mM for NADH (with substrate monodehydroascorbate); Oryctolagus cuniculus [Bando 2004]
- 0.001 mM for NADPH (pH 7.8, temperature not specified in the publication); Arabidopsis thaliana [Maynard 2020]
- 0.0012 mM for NADH (with ferricyanide as substrate); Oryctolagus cuniculus [Bando 2004]
- 0.0012 mM for semidehydroascorbic acid; Neurospora crassa [Schulze 1972]
- 0.0013 mM for ferricyanide; Oryctolagus cuniculus [Bando 2004]
- 0.00144 mM for monodehydroascorbate (native wild type enzyme, in 50 mM Tris-HCl (pH 7.5), at 25°C); Solanum lycopersicum [Li 2010a]
- 0.0015 mM for monodehydroascorbate (recombinant wild type enzyme, in 50 mM Tris-HCl (pH 7.5), at 25°C); Solanum lycopersicum [Li 2010a]
- 0.00151 mM for monodehydroascorbate (mutant enzyme C117S, in 50 mM Tris-HCl (pH 7.5), at 25°C); Solanum lycopersicum [Li 2010a]
- 0.00155 mM for monodehydroascorbate (mutant enzyme C117A, in 50 mM Tris-HCl (pH 7.5), at 25°C); Solanum lycopersicum [Li 2010a]
- 0.0021 mM for monodehydroascorbate; Pleurotus ostreatus [Yu 1999]
- 0.0025 mM for monodehydroascorbate; Solanum tuberosum [De Leonardis 1995]
- 0.004 mM for NADH (in the presence of hemoglobin); Hordeum vulgare [Igamberdiev 2006]
- 0.0041 mM for monodehydroascorbate (pH not specified in the publication, temperature not specified in the publication); Arabidopsis thaliana [Johnston 2015]
- 0.0044 mM for NADH; Cucumis sativus [Sano 1995]
- 0.0046 mM for NADH; Cucumis sativus [Hossain 1985]
- 0.005 mM for semidehydroascorbic acid; Rattus norvegicus [Oehler 1972]
- 0.0053 mM for NADH (maltose-binding protein-monodehydroascorbate reductase fusion protein); Pisum sativum [Murthy 1994]
- 0.0057 mM for monodehydroascorbate (maltose-binding protein-monodehydroascorbate reductase fusion protein); Pisum sativum [Murthy 1994]
- 0.00621 mM for NADH (recombinant wild type enzyme, in 50 mM Tris-HCl (pH 7.5), at 25°C); Solanum lycopersicum [Li 2010a]
- 0.0063 mM for NADH (at 0.003 mM monodehydroascorbate); Spinacia oleracea [Sano 2005]
- 0.0063 mM for NADH (native wild type enzyme, in 50 mM Tris-HCl (pH 7.5), at 25°C); Solanum lycopersicum [Li 2010a]
- 0.0077 mM for NADH; Solanum tuberosum [Borraccino 1986]
- 0.0078 mM for NADH; Physcomitrium patens [Drew 2007]
- 0.0096 mM for NADH; Physcomitrium patens [Drew 2007]
- 0.00962 mM for NADH (mutant enzyme C117S, in 50 mM Tris-HCl (pH 7.5), at 25°C); Solanum lycopersicum [Li 2010a]
- 0.012 mM for ferricyanide; Cucumis sativus [Hossain 1985]
- 0.012 mM for NADH; Neurospora crassa [Schulze 1972]
- 0.0123 mM for NADH; Solanum tuberosum [De Leonardis 1995]
- 0.0134 mM for monodehydroascorbate; Oryctolagus cuniculus [Bando 2004]
- 0.01461 mM for NADH (mutant enzyme C117A, in 50 mM Tris-HCl (pH 7.5), at 25°C); Solanum lycopersicum [Li 2010a]
- 0.0178 mM for NADH; Physcomitrium patens [Drew 2007]
- 0.0215 mM for NADPH (maltose-binding protein-monodehydroascorbate reductase fusion protein); Pisum sativum [Murthy 1994]
- 0.023 mM for NADPH; Cucumis sativus [Hossain 1985]
- 0.03 mM for 2,6-dichloroindophenol; Cucumis sativus [Hossain 1985]
- 0.03 mM for NADPH; Solanum tuberosum [Borraccino 1986]
- 0.035 mM for NADH; Pleurotus ostreatus [Yu 1999]
- 0.05 mM for NADH (reaction with semidehydro-D(-)-ascorbic acid and semidehydro-L(+)-ascorbic acid); Rattus norvegicus [Oehler 1972]
- 0.052 mM for oxidized 2,6-dichlorophenolindophenol (maltose-binding protein-monodehydroascorbate reductase fusion protein); Pisum sativum [Murthy 1994]
- 0.0573 mM for NADPH; Solanum tuberosum [De Leonardis 1995]
- 0.088 mM for NADPH; Physcomitrium patens [Drew 2007]
- 0.21 mM for NADPH; Cucumis sativus [Sano 1995]
- 0.223 mM for NADPH; Physcomitrium patens [Drew 2007]
- 0.522 mM for 2,4,6-trinitrotoluene (pH not specified in the publication, temperature not specified in the publication); Arabidopsis thaliana [Johnston 2015]
- 0.6 mM for monodehydroascorbate (in the presence of hemoglobin); Hordeum vulgare [Igamberdiev 2006]
- 0.99 mM for NADPH; Physcomitrium patens [Drew 2007]
- 1.254 mM for 1-chloro-2,4-dinitrobenzene (pH not specified in the publication, temperature not specified in the publication); Arabidopsis thaliana [Johnston 2015]

kcat:
- 119 s-1 for NADH; Physcomitrium patens [Drew 2007]
- 121.4 s-1 for NADH (recombinant wild type enzyme, in 50 mM Tris-HCl (pH 7.5), at 25°C); Solanum lycopersicum [Li 2010a]
- 126.6 s-1 for NADH (native wild type enzyme, in 50 mM Tris-HCl (pH 7.5), at 25°C); Solanum lycopersicum [Li 2010a]
- 128 s-1 for NADH; Physcomitrium patens [Drew 2007]
- 150 s-1 for NADPH; Cucumis sativus [Hossain 1985]
- 170 s-1 for NADH; Physcomitrium patens [Drew 2007]
- 200 s-1 for NADH; Cucumis sativus [Hossain 1985]
- 62.67 s-1 for NADH (mutant enzyme C117A, in 50 mM Tris-HCl (pH 7.5), at 25°C); Solanum lycopersicum [Li 2010a]
- 89.89 s-1 for NADH (mutant enzyme C117S, in 50 mM Tris-HCl (pH 7.5), at 25°C); Solanum lycopersicum [Li 2010a]

kcat/KM:
- 19270 mM-1 s-1 for NADH (recombinant wild type enzyme, in 50 mM Tris-HCl (pH 7.5), at 25°C); Solanum lycopersicum [Li 2010a]
- 20420 mM-1 s-1 for NADH (native wild type enzyme, in 50 mM Tris-HCl (pH 7.5), at 25°C); Solanum lycopersicum [Li 2010a]
- 4290 mM-1 s-1 for NADH (mutant enzyme C117A, in 50 mM Tris-HCl (pH 7.5), at 25°C); Solanum lycopersicum [Li 2010a]
- 9360 mM-1 s-1 for NADH (mutant enzyme C117S, in 50 mM Tris-HCl (pH 7.5), at 25°C); Solanum lycopersicum [Li 2010a]

Specific activity:
- 0.00345 µmol/min/mg (presence of glutathione, pH 7.0, temperature not specified in the publication); Ipomoea batatas [Huang 2013]
- 0.00552 µmol/min/mg (presence of glutathione, pH 7.0, temperature not specified in the publication); Ipomoea batatas [Huang 2013]
- 0.056 µmol/min/mg (cell extract, wild type enzyme); Spinacia oleracea [Sano 2005]
- 100 µmol/min/mg (after 7.6fold purification, recombinant enzyme); Spinacia oleracea [Sano 2005]
- 11.09 µmol/min/mg; Pleurotus ostreatus [Yu 1999]
- 13.1 µmol/min/mg (cell extract, recombinant enzyme); Spinacia oleracea [Sano 2005]
- 152 µmol/min/mg; Physcomitrium patens [Drew 2007]
- 164 µmol/min/mg; Physcomitrium patens [Drew 2007]
- 185 µmol/min/mg (using ascorbate free radical as substrate); Hordeum vulgare [Igamberdiev 2006]
- 24 µmol/min/mg (after 429fold purification, wild type enzyme); Spinacia oleracea [Sano 2005]
- 256 µmol/min/mg; Cucumis sativus [Hossain 1985]
- 380 µmol/min/mg (pH 7.2, 25°C); Oryza sativa Japonica Group [Do 2014]
- 61 µmol/min/mg; Solanum tuberosum [Borraccino 1986]

Function:
- overexpression of MDHAR enhanced tolerance to osmotic stress; Solanum lycopersicum [Li 2012]
- overexpression of the enzyme in rice plants increases the plant's salt tolerance. The leaf segments from transgenic lines remain green while the leaf segments from the wild-type plants show severe bleaching at 150 mM NaCl. The salinity tolerance of these transgenic rice lines is enhanced at germination and seedling stages; Acanthus ebracteatus [Sultana 2012]
- evolution (in plants, MDHAR belongs to a multigene family); Solanum lycopersicum [Gest 2013a]
- malfunction (insertional inactivation of the MDAR2 (At3g09940) gene and the dehydroascorbate reductase 5 (DHAR5, At1g19570) gene shows that they are crucial for maintaining the interaction between Piriformosporaindica and Arabidopsis in a mutualistic state, and under drought stress in particular); Arabidopsis thaliana [Vadassery 2009]
- malfunction (transgenic lines overexpressing MDHAR show a decrease in ascorbate levels in leaves, whereas lines where MDHAR is silenced show an increase in these levels in both fruits and leaves); Solanum lycopersicum [Gest 2013a]
- metabolism (the enzyme is involved in the ascorbate recycling pathway, overview); Solanum lycopersicum [Gest 2013a]
- physiological function (MDAR-OX plants do not show better root growth than wild type plants after exposure to 0.4 mM aluminium for 2 weeks); Arabidopsis thaliana [Yin 2010]
- physiological function (MDARis a key enzyme in the ascorbate-glutathione cycle, MDAR is crucial for ascorbate regeneration and essential for maintaining the reduced pool of ascorbate); Solanum lycopersicum [Li 2010a]
- physiological function (MDHAR knockdown results in improved wheat resistance to wheat stripe rust, caused by Puccinia striiformis f. sp. tritici, at the seedling stage. Knockdown has no influence on 1136-P3 and PN-2013 microRNA expression. MDHAR knockdown results in a much greater H2O2 accumulation and lower ascorbate peroxidase and catalase activities together with higher expression in several plant resistance genes); Triticum aestivum [Feng 2014a]
- physiological function (OPR3 is a bifunctional enzyme with NADPH-dependent alpha,beta-ketoalkene double-bond reductase and monodehydroascorbate reductase activities. OPR3 mutants show a slightly less-reduced ascorbate pool in leaves in line with the MDHAR activity of OPR3 in vitro. OPR3 catalyzes the reduction of a wide spectrum of electrophilic species that share a reactivity toward the glutathione and ascorbate. 12-oxophytodienoic acid reacts with ascorbate to form an ascorbate-12-oxophytodienoic acid adduct, but in addition OPR3 has the ability to regenerate ascorbate from monodehydroascorbate); Arabidopsis thaliana [Maynard 2020]
- physiological function (in cv. Moneymaker, RNAi lines for monodehydroascorbate reductase do not show significant yield decrease compared to control lines when plants are grown under carbon stress generated by mature leaf removal. A decrease in monodehydroascorbate reductase activity in fruit of cherry tomato has no effect on yield compared to a reduction in whole-plant monodehydroascorbate reductase activity); Solanum lycopersicum [Truffault 2018]
- physiological function (in transgenic lines with reduced MDHAR activity, large decreases in fruit MDHAR activity are observed. This correlates with slight losses in fruit firmness and fruit ascorbate, independently of the genetic background. Fruit colour after chilling is also positively correlated with the redox state of the ascorbate pool and fruit firmness. Red fruit of transgenic lines show increased glutathione levels); Solanum lycopersicum [El Airaj 2013]
- physiological function (monodehydroascorbate reductase acts as a key stress regulator by modulating the activity of antioxidant enzymes to strengthen the ROS scavenging ability and maintains ROS homeostasis. Arabidopsis thaliana transgenic plants expressing Mdar do not show any significant differences in the growth pattern and plant morphology. Under 100 mM NaCl stress, transgenic plants show better growth as compared to the wild-type plants); Eleusine coracana [Negi 2017]
- physiological function (overexpression of chloroplastic monodehydroascorbate reductase enhances tolerance to temperature and methyl viologen-mediated oxidative stresses. Overexpression of chloroplastic MDAR plays an important role in alleviating photoinhibition of photosystem I and II and enhancing the tolerance to various abiotic stresses by elevating ascorbate level); Solanum lycopersicum [Li 2010b]
- physiological function (the enzyme is involved in maintaining the reactive oxygen species scavenging capability of plant cells, as regeneration of ascorbate from its primary oxidation product monodehydroascorbate, an essential process and obviously indispensable. With its ability to directly regenerate ascorbate, MDHAR probably plays an important role in the plant antioxidant system by maintaining the pool of ascorbate. Chloroplastic MDHAR plays an important role in alleviating photoinhibition of PSII by elevating ascorbate (AsA) level under salt- and PEG-induced osmotic stress); Solanum lycopersicum [Li 2012]
- physiological function (the enzyme negatively regulates ascorbate levels in Solanum lycopersicum, isozyme MDHAR3 activity has a negative impact on ascorbate levels in both leaves and fruits); Solanum lycopersicum [Gest 2013a]
- physiological function (upon overexpression of MDAR1, the cells survive under very high-intensity light stress (VHL), while the survival of control cells decreases for 1.5 h under VHL stress. VHL increases lipid peroxidation of controls but does not alter lipid peroxidation in MDAR1 overexpression lines. Overexpression of MDAR1 leads to an increase in viability and the ascorbate:dehydroascorbate ratio. An R1 knockdown line exhibits a low MDAR transcript abundance and enzyme activity and the survival decreases under HL conditions. HL illumination decreases MDAR1 transcript abundance, enzyme activity and ascorbate:dehydroascorbate ratio of MDAR1-downregulation lines); Chlamydomonas reinhardtii [Yeh 2019]
- physiological function (yeast cells expressing Oryza sativa MDHAR display enhanced tolerance to hydrogen peroxide by maintaining redox homoeostasis, proteostasis, and the ascorbate-like pool following the accumulation of antioxidant enzymes and molecules, metabolic enzymes, and molecular chaperones and their cofactors. The survival of MDHAR-expressing cells is greater than that of wild-type when exposed to high concentrations of ethanol. High MDHAR expression also improves the fermentative capacity of the yeast during glucose-based batch fermentation at 30°C. The alcohol yield of MDHAR-expressing transgenic yeast during fermentation is approximately 25% higher than that of wild-type yeast); Oryza sativa [Kim 2016]
- physiological function knockdown of MDHAR4 through virus-induced gene silencing enhances the wheat resistance to Puccinia striiformis f. sp. tritici by inhibiting sporulation in the compatible interaction. Gene silencing results in an increased proportion of necrotic area at the infection sites and suppresses Puccinia striiformis f. sp. tritici hypha elongation; Triticum aestivum [Feng 2014b]
- physiological function transgenic lines overexpressing MDHAR show a decrease in ascorbate levels in leaves, lines where MDHAR is silenced show an increase in these levels in both fruits and leaves. The intensity of these differences is light dependent; Solanum lycopersicum [Gest 2013b]

Expression:
- mdar is an early responsive gene under stress; Eleusine coracana [Negi 2017]
- down-regulated (exposure to 0.4 mM aluminium decreases the activity of MDAR); Arabidopsis thaliana [Yin 2010]
- expression can be induced by exogenous hormones, such as abscisic acid, methyl jasmonate and ethylene. MDHAR4 is sharply down-regulated at 12 and 18 hours post inoculation only in wheat leaves challenged with Puccinia striiformis f. sp. tritici race CYR23 and induced at 48 hours post inoculation with both races CYR23 and CYR31 (up-regulated); Triticum aestivum [Feng 2014b]
- MDHAR4 is sharply down-regulated at 12 and 18 hours post inoculation only in wheat leaves challenged with Puccinia striiformis f. sp. tritici race CYR23 and induced at 48 hours post inoculation with both races CYR23 and CYR31 (down-regulated); Triticum aestivum [Feng 2014b]
- up-regulated (MDAR expression (mRNA, protein, and enzyme activity levels) increase upon treatment with 150 mM NaCl); Pisum sativum [Begara-Morales 2015]
- up-regulated (MDAR is inducible after exposure to 200 mM NaCl); Avicennia marina [Kavitha 2010]
- up-regulated (MDHAR transcripts and enzyme activities are significantly up-regulated in the leaves of acerola under cold (4°C for 24 h) and salt (treatment with 150 mM NaCl over 9 days) stress conditions. MDHAR activity increases gradually and significantly as ripening progresses,with overripe fruits having the highest activity); Malpighia glabra [Eltelib 2011]
- up-regulated (ascorbate, the MDAR2 (At3g09940) and the dehydroascorbate reductase 5 (DHAR5, At1g19570) mRNA levels are upregulated in Arabidopsis roots colonized by the beneficial endophytic fungus Piriformosporaindica); Arabidopsis thaliana [Vadassery 2009]
- up-regulated (methyl viologen, H2O2 and NaCl treatment can induce an increase in MDAR1 transcript level); Chlamydomonas reinhardtii [Yeh 2019]
- up-regulated (the MDHAR expression level is decreased firstly and then increased, the maximum level is observed after treatment for 12 h with 200 mM NaCl or 20% PEG6000, overview. The stressful treatment accelerates degradation of mRNA at the early stage, then with the duration of treatment the plants respond to the stress and the synthesis of MDHAR increases to protect the plant from stressful damage); Solanum lycopersicum [Li 2012]
- up-regulated (transcript level increases with drought and salt stress. UV stress elicits a temporal expression of MDAR activity); Eleusine coracana [Sudan 2015]

References:
[Schulze 1972] Schulze, H.U.; Schott, H.H.; Staudinger, H. The isolation and characterization of a NADH: semidehydroascorbic acid oxidoreductase from Neurospora crassa (1972), Hoppe-Seyler's Z. Physiol. Chem., 353, 1931-1942.
[Borraccino 1989] Borraccino, G.; Dipierro, S.; Arrigoni, O. Interaction of ascorbate free radical reductase with sulphhydryl reagents (1989), Phytochemistry, 28, 715-717.
[Navas 1988] Navas, P.; Estevez, A.; Villalba, J.M.; Buron, M.I.; Crane, F.L. Cell surface glycoconjugates control the activity of the NADH-ascorbate free radical reductase of rat liver plasma membrane (1988), Biochem. Biophys. Res. Commun., 154, 1029-1033.
[Hossain 1985] Hossain, M.A.; Asada, K. Monodehydroascorbate reductase from cucumber is a flavin adenine dinucleotide enzyme (1985), J. Biol. Chem., 260, 12920-12926.
[Nishino 1986] Nishino, H.; Ito, A. Subcellular distribution of OM cytochrome b-mediated NADH-semidehydroascorbate reductase activity in rat liver (1986), J. Biochem., 100, 1523-1531.
[Borraccino 1986] Borraccino, G.; Dipierro, S.; Arrigoni, O. Purification and properties of ascorbate free-radical reductase from potato tubers (1986), Planta, 167, 521-526.
[Goldenberg 1980] Goldenberg, H. Insulin inhibits NADH-semidehydroascorbate reductase in rat liver plasma membrane (1980), Biochem. Biophys. Res. Commun., 94, 721-726.
[Oehler 1972] Oehler, G.; Weis, W.; Staudinger, H. Semidehydro-D(-)-ascorbic acid as a substrate of microsomal NADH: semidehydroascorbate oxidoreductase (EC 1.6.5.4) (1972), Hoppe-Seyler's Z. Physiol. Chem., 353, 495-496.
[De Leonardis 1995] De Leonardis, S.; De Lorenzo, G.; Borraccino, G.; Dipierro, S. A specific ascorbate free radical reductase isoenzyme participates in the regeneration of ascorbate for scavenging toxic oxygen species in potato tuber mitochondria (1995), Plant Physiol., 109, 847-851.
[Sano 1995] Sano, S.; Miyake, C.; Mikami, B.; Asada, K. Molecular characterization of monodehydroascorbate radical reductase from cucumber highly expressed in Escherichia coli (1995), J. Biol. Chem., 270, 21354-21361.
[Murthy 1994] Murthy, S.S.; Zilinskas, B.A. Molecular cloning and characterization of a cDNA encoding pea monodehydroascorbate reductase (1994), J. Biol. Chem., 269, 31129-31133.
[Yu 1999] Yu, S.W.; Kim, Y.R.; Kang, S.O. Spectral characterization and chemical modification of FMN-containing ascorbyl free-radical reductase from Pleurotus ostreatus (1999), Biochem. J., 341, 755-763.
[Villalba 1993] Villalba, J.M.; Canalejo, A.; Buron, M.I.; Cordoba, F.; Navas, P. Thiol groups are involved in NADH-ascorbate free radical reductase activity of rat liver plasma membrane (1993), Biochem. Biophys. Res. Commun., 192, 707-713.
[Sano 2004] Sano, S.; Kang, Y.N.; Shigemizu, H.; Morishita, N.; Yoon, H.J.; Saito, K.; Asada, K.; Mikami, B. Crystallization and preliminary crystallographic analysis of monodehydroascorbate radical reductase from cucumber (2004), Acta Crystallogr. Sect. D, 60, 1498-1499.
[Bando 2004] Bando, M.; Inoue, T.; Oka, M.; Nakamura, K.; Kawai, K.; Obazawa, H.; Kobayashi, S.; Takehana, M. Isolation of ascorbate free radical reductase from rabbit lens soluble fraction (2004), Exp. Eye Res., 79, 869-873.
[Carter 2004] Carter, C.J.; Thornburg, R.W. Tobacco Nectarin III is a bifunctional enzyme with monodehydroascorbate reductase and carbonic anhydrase activities (2004), Plant Mol. Biol., 54, 415-425.
[Sano 2005] Sano, S.; Tao, S.; Endo, Y.; Inaba, T.; Hossain, M.A.; Miyake, C.; Matsuo, M.; Aoki, H.; Asada, K.; Saito, K. Purification and cDNA cloning of chloroplastic monodehydroascorbate reductase from spinach (2005), Biosci. Biotechnol. Biochem., 69, 762-772.
[Igamberdiev 2006] Igamberdiev, A.U.; Bykova, N.V.; Hill, R.D. Nitric oxide scavenging by barley hemoglobin is facilitated by a monodehydroascorbate reductase-mediated ascorbate reduction of methemoglobin (2006), Planta, 223, 1033-1040.
[Drew 2007] Drew, D.P.; Lunde, C.; Lahnstein, J.; Fincher, G.B. Heterologous expression of cDNAs encoding monodehydroascorbate reductases from the moss, Physcomitrella patens and characterization of the expressed enzymes (2007), Planta, 225, 945-954.
[Vadassery 2009] Vadassery, J.; Tripathi, S.; Prasad, R.; Varma, A.; Oelmueller, R. Monodehydroascorbate reductase 2 and dehydroascorbate reductase 5 are crucial for a mutualistic interaction between Piriformospora indica and Arabidopsis (2009), J. Plant Physiol., 166, 1263-1274.
[Kavitha 2010] Kavitha, K.; George, S.; Venkataraman, G.; Parida, A. A salt-inducible chloroplastic monodehydroascorbate reductase from halophyte Avicennia marina confers salt stress tolerance on transgenic plants (2010), Biochimie, 92, 1321-1329.
[Li 2010a] Li, F.; Wu, Q.Y.; Sun, Y.L.; Ma, N.N.; Wang, X.Y.; Meng, Q.W. Evidence that the amino acid residue Cys117 of chloroplastic monodehydroascorbate reductase is involved in its activity and structural stability (2010), Int. J. Biol. Macromol., 46, 350-355.
[Eltelib 2011] Eltelib, H.A.; Badejo, A.A.; Fujikawa, Y.; Esaka, M. Gene expression of monodehydroascorbate reductase and dehydroascorbate reductase during fruit ripening and in response to environmental stresses in acerola (Malpighia glabra) (2011), J. Plant Physiol., 168, 619-627.
[Li 2010b] Li, F.; Wu, Q.Y.; Sun, Y.L.; Wang, L.Y.; Yang, X.H.; Meng, Q.W. Overexpression of chloroplastic monodehydroascorbate reductase enhanced tolerance to temperature and methyl viologen-mediated oxidative stresses (2010), Physiol. Plant., 139, 421-434.
[Yin 2010] Yin, L.; Wang, S.; Eltayeb, A.E.; Uddin, M.I.; Yamamoto, Y.; Tsuji, W.; Takeuchi, Y.; Tanaka, K. Overexpression of dehydroascorbate reductase, but not monodehydroascorbate reductase, confers tolerance to aluminum stress in transgenic tobacco (2010), Planta, 231, 609-621.
[Sultana 2012] Sultana, S.; Khew, C.Y.; Morshed, M.M.; Namasivayam, P.; Napis, S.; Ho, C.L. Overexpression of monodehydroascorbate reductase from a mangrove plant (AeMDHAR) confers salt tolerance on rice (2012), J. Plant Physiol., 169, 311-318.
[Li 2012] Li, F.; Wu, Q.; Duan, M.; Dong, X.; Li, B.; Meng, Q. Transgenic tomato plants overexpressing chloroplastic monodehydroascorbate reductase are resistant to salt- and PEG-induced osmotic stress (2012), Photosynthetica, 50, 120-128.
[Gest 2013a] Gest, N.; Garchery, C.; Gautier, H.; Jimenez, A.; Stevens, R. Light-dependent regulation of ascorbate in tomato by a monodehydroascorbate reductase localized in peroxisomes and the cytosol (2013), Plant Biotechnol. J., 11, 344-354.
[Do 2014] Do, H.; Kim, I.; Kim, Y.; Shin, S.; Kim, J.; Mok, J.; Park, S.; Wi, A.; Park, H.; Lee, J.; Yoon, H.; Kim, H. Purification, characterization and preliminary X-ray crystallographic studies of monodehydroascorbate reductase from Oryza sativa L. japonica (2014), Acta Crystallogr. Sect. F, 70, 1244-1248 .
[Feng 2014a] Feng, H.; Wang, X.; Zhang, Q.; Fu, Y.; Feng, C.; Wang, B.; Huang, L.; Kang, Z. Monodehydroascorbate reductase gene, regulated by the wheat PN-2013 miRNA, contributes to adult wheat plant resistance to stripe rust through ROS metabolism (2014), Biochim. Biophys. Acta, 1839, 1-12 .
[Huang 2013] Huang, G.; Deng, J.; Chen, H.; Huang, S.; Shih, C.; Lin, Y. Dehydroascorbate reductase and monodehydroascorbate reductase activities of two metallothionein-like proteins from sweet potato (Ipomoea batatas [L.] Lam. Tainong 57) storage roots (2013), Bot. Stud., 54, 007 .
[Begara-Morales 2015] Begara-Morales, J.C.; Sanchez-Calvo, B.; Chaki, M.; Mata-Perez, C.; Valderrama, R.; Padilla, M.N.; Lopez-Jaramillo, J.; Luque, F.; Corpas, F.J.; Barroso, J.B. Differential molecular response of monodehydroascorbate reductase and glutathione reductase by nitration and S-nitrosylation (2015), J. Exp. Bot., 66, 5983-5996 .
[Sudan 2015] Sudan, J.; Negi, B.; Arora, S. Oxidative stress induced expression of monodehydroascorbate reductase gene in Eleusine coracana (2015), Physiol. Mol. Biol. Plants, 21, 551-558 .
[Gest 2013b] Gest, N.; Garchery, C.; Gautier, H.; Jimenez, A.; Stevens, R. Light-dependent regulation of ascorbate in tomato by a monodehydroascorbate reductase localized in peroxisomes and the cytosol (2013), Plant Biotechnol. J., 11, 344-354 .
[Feng 2014b] Feng, H.; Liu, W.; Zhang, Q.; Wang, X.; Wang, X.; Duan, X.; Li, F.; Huang, L.; Kang, Z. TaMDHAR4, a monodehydroascorbate reductase gene participates in the interactions between wheat and Puccinia striiformis f. sp. tritici (2014), Plant Physiol. Biochem., 76, 7-16 .
[Kim 2016] Kim, I.S.; Kim, Y.S.; Kim, Y.H.; Park, A.K.; Kim, H.W.; Lee, J.H.; Yoon, H.S. Potential Application of the Oryza sativa monodehydroascorbate reductase gene (OsMDHAR) to improve the stress tolerance and fermentative capacity of Saccharomyces cerevisiae (2016), PLoS ONE, 11, e0158841 .
[El Airaj 2013] El Airaj, H.; Gest, N.; Truffault, V.; Garchery, C.; Riqueau, G.; Gouble, B.; Page, D.; Stevens, R. Decreased monodehydroascorbate reductase activity reduces tolerance to cold storage in tomato and affects fruit antioxidant levels (2013), Postharvest Biol. Technol., 86, 502-510 .
[Johnston 2015] Johnston, E.; Rylott, E.; Beynon, E.; Lorenz, A.; Chechik, V.; Bruce, N. Monodehydroascorbate reductase mediates TNT toxicity in plants (2015), Science, 349, 1072-1075 .
[Vanacker 2018] Vanacker, H.; Guichard, M.; Bohrer, A.S.; Issakidis-Bourguet, E. Redox regulation of monodehydroascorbate reductase by thioredoxin y in plastids revealed in the context of water stress (2018), Antioxidants (Basel), 7, 183 .
[Truffault 2018] Truffault, V.; Riqueau, G.; Garchery, C.; Gautier, H.; Stevens, R.G. Is monodehydroascorbate reductase activity in leaf tissue critical for the maintenance of yield in tomato? (2018), J. Plant Physiol., 222, 1-8 .
[Yeh 2019] Yeh, H.L.; Lin, T.H.; Chen, C.C.; Cheng, T.X.; Chang, H.Y.; Lee, T.M. Monodehydroascorbate reductase plays a role in the tolerance of Chlamydomonas reinhardtii to photooxidative stress (2019), Plant Cell Physiol., 60, 2167-2179 .
[Maynard 2020] Maynard, D.; Kumar, V.; Sproi, J.; Dietz, K.J. 12-Oxophytodienoic acid reductase 3 (OPR3) functions as NADPH-dependent alpha,beta-ketoalkene reductase in detoxification and monodehydroascorbate reductase in redox homeostasis (2020), Plant Cell Physiol., 61, 584-595 .
[Negi 2017] Negi, B.; Salvi, P.; Bhatt, D.; Majee, M.; Arora, S. Molecular cloning, in-silico characterization and functional validation of monodehydroascorbate reductase gene in Eleusine coracana (2017), PLoS ONE, 12, e0187793 .